GMP biosynthesis in Methanococcus maripaludis (strain DSM 14266 / JCM 13030 / NBRC 101832 / S2 / LL)

Class: Purine metabolism

Sub-pathway: GMP from XMP (L-Gln route)
Step 1 of 1: GMP synthase [glutamine-hydrolyzing] subunit A, gene guaAA (MMP1445), UniProt Q6LXA7, EC 6.3.5.2
  XMP + L-glutamine + ATP + H2O = GMP + L-glutamate + AMP + diphosphate + 2 H(+) [RHEA:11680]
  Evidence for the pathway: by sequence model
Step 1 of 1: GMP synthase [glutamine-hydrolyzing] subunit B, gene guaAB (MMP0894), UniProt Q6LYU3, EC 6.3.5.2
  XMP + L-glutamine + ATP + H2O = GMP + L-glutamate + AMP + diphosphate + 2 H(+) [RHEA:11680]
  Evidence for the pathway: by sequence model
